MNXR106260: Mitochondrial Carrier (MC)

Reaction: cis-aconitate (MNXM1092518) [side 1] + (S)-malate (MNXM1107192) [side 2] = cis-aconitate (MNXM1092518) [side 2] + (S)-malate (MNXM1107192) [side 1]
Mass and charge balanced. Transport between compartments.
Compounds:
- cis-aconitate (MNXM1092518; chebi:16383), C6H3O6, charge -3, SMILES O=C([O-])/C=C(/CC(=O)[O-])C(=O)[O-]
- (S)-malate (MNXM1107192; chebi:15589), C4H4O5, charge -2, SMILES O=C([O-])C[C@H](O)C(=O)[O-]
EC numbers: 2.A.29.7.2

The same reaction in each source database:
- BiGG r2379 (Mitochondrial Carrier (MC)): L-Malate [mitochondrion] + Cis-aconitate(3-); (1Z)-prop-1-ene-1,2,3-tricarboxylat [cytosol] = L-Malate [cytosol] + Cis-aconitate(3-); (1Z)-prop-1-ene-1,2,3-tricarboxylat [mitochondrion]
- VMH r2379: L-malate [cytosol] + cis-aconitate(3-) [mitochondrion] => L-malate [mitochondrion] + cis-aconitate(3-) [cytosol]
